Pathway figure: Proposed mechanisms for the anti-tumor effects of propofol
Paper: Effect of Propofol on breast Cancer cell, the immune system, and patient outcome. Ru Li, et al. BMC Anesthesiol. 2018;18:77. PMC6020422, F1
Candidate Homo sapiens genes, from OCR of the figure and alias matching: MMP9, CHUK, RHOA, IKBKG, IKBKB, MMP2

Caption: Proposed mechanisms for the anti-tumor effects of propofol. Propofol impairs cell proliferation through inhibition of NF-kB pathway. It also reduces cell migration and invasion by inhibiting NET1, and decreasing the secretion of MMP2/MMP9
